MNXR194367: reaction in the MetaNetX namespace

Reaction: S-[(2E,6E,10E)-geranylgeranyl]-L-glutathione (MNXM1119401) + H2O (WATER) = S-[(2E,6E,10E)-geranylgeranyl]-L-cysteinylglycine (MNXM1119404) + L-glutamate (MNXM741173)
Mass and charge balanced.
Compounds:
- S-[(2E,6E,10E)-geranylgeranyl]-L-glutathione (MNXM1119401; chebi:156326), C30H48N3O6S, charge -1, SMILES CC(C)=CCC/C(C)=C/CC/C(C)=C/CC/C(C)=C/CSC[C@H](NC(=O)CC[C@H]([NH3+])C(=O)[O-])C(=O)NCC(=O)[O-]
- H2O (WATER; mnx:WATER), H2O, charge 0, SMILES [H]O[H]
- S-[(2E,6E,10E)-geranylgeranyl]-L-cysteinylglycine (MNXM1119404; chebi:156330), C25H42N2O3S, charge 0, SMILES CC(C)=CCC/C(C)=C/CC/C(C)=C/CC/C(C)=C/CSC[C@H]([NH3+])C(=O)NCC(=O)[O-]
- L-glutamate (MNXM741173; chebi:29985), C5H8NO4, charge -1, SMILES [NH3+][C@@H](CCC(=O)[O-])C(=O)[O-]

The same reaction in each source database:
- Rhea 65120: S-[(2E,6E,10E)-geranylgeranyl]-L-glutathione + H2O = S-[(2E,6E,10E)-geranylgeranyl]-L-cysteinylglycine + L-glutamate
